Organism: Homo sapiens
General function: Involved in urea transmembrane transporter activity
Domains: UT (PF03253)

## Associated metabolites
Urea

## Gene Ontology
Component: cell part; membrane part; intrinsic to membrane; integral to membrane
Function: urea transmembrane transporter activity; amide transmembrane transporter activity; substrate-specific transmembrane transporter activity; transmembrane transporter activity; transporter activity
Process: transport; establishment of localization; amide transport; urea transport

## References
PMID 9734652

Protein: Blood group Kidd urea transporter (gene HUT11, UniProt Q71UV7, HMDBP10871)